MNXR186309: reaction in the MetaNetX namespace

Reaction: triphosphate (MNXM332) + RH (MNXM730255) + adenosylcob(III)yrinate a,c-diamide (MNXM735498) = ATP (MNXM3) + cob(I)yrinate a,c-diamide-[corrinoid adenosyltranferase] (MNXM743833)
Not balanced or not checked.
Compounds:
- triphosphate (MNXM332; chebi:18036), O10P3, charge -5, SMILES O=P([O-])([O-])OP(=O)([O-])OP(=O)([O-])[O-]
- RH (MNXM730255; seedM:cpd11855), *, charge 0, SMILES [*]
- adenosylcob(III)yrinate a,c-diamide (MNXM735498; chebi:58503), C55H68CoN11O15, charge -4, SMILES C/C1=C2/N([Co+]C[C@H]3O[C@@H](N4C=NC5=C4N=CN=C5N)[C@H](O)[C@@H]3O)[C@H]([C@H](CC(=O)[O-])[C@@]2(C)CCC(=O)[O-])[C@]2(C)N=C(/C(C)=C3\N=C(/C=C4\N=C1[C@@H](CCC(=O)[O-])C4(C)C)[C@@H](CCC(=O)[O-])[C@]3(C)CC(N)=O)[C@@H](CCC(=O)[O-])[C@]2(C)CC(N)=O
- ATP (MNXM3; chebi:30616), C10H12N5O13P3, charge -4, SMILES NC1=NC=NC2=C1N=CN2[C@@H]1O[C@H](COP(=O)([O-])OP(=O)([O-])OP(=O)([O-])[O-])[C@@H](O)[C@H]1O
- cob(I)yrinate a,c-diamide-[corrinoid adenosyltranferase] (MNXM743833; metacycM:CPD-20909), C45H56CoN6O12*, charge -5, SMILES [*].CC1=C2N3[C@H]([C@H](CC(=O)[O-])[C@@]2(C)CCC(=O)[O-])[C@]2(C)[N+]4=C(C(C)=C5[N+]6=C(C=C7[N+](=C1[C@@H](CCC(=O)[O-])C7(C)C)[Co-3]364)[C@@H](CCC(=O)[O-])[C@]5(C)CC(N)=O)[C@@H](CCC(=O)[O-])[C@]2(C)CC(N)=O

The same reaction in each source database:
- ModelSEED rxn45451: 2 ATP + 2 cob(I)yrinate a,c-diamide-[corrinoid adenosyltranferase] = 2 Triphosphate + 2 Adenosyl cobyrinate diamide + 2 RH
